An enzyme

Reaction:
N-[(5S)-5-amino-5-carboxypentanoyl]-L-cysteinyl-D-valine + O2 = isopenicillin N + 2 H2O

Reactions in KEGG:
delta-(L-2-Aminoadipyl)-L-cysteinyl-D-valine + Oxygen <=> Isopenicillin N + 2 H2O (R04872)

Substrates:
N-[(5S)-5-amino-5-carboxypentanoyl]-L-cysteinyl-D-valine; O2

Products:
isopenicillin N; H2O

Pathways:
Penicillin and cephalosporin biosynthesis (map00311)
Metabolic pathways (map01100)
Biosynthesis of secondary metabolites (map01110)

This enzyme is isopenicillin-N synthase.
EC 1.21.3.1
Class: Oxidoreductases > Catalysing the reaction X-H + Y-H = X-Y > With oxygen as acceptor
Systematic name: N-[(5S)-5-amino-5-carboxypentanoyl]-L-cysteinyl-D-valine:oxygen oxidoreductase (cyclizing)
Also called: isopenicillin N synthetase

Comment:
Forms part of the penicillin biosynthesis pathway (for pathway, click here).

Orthologs:
isopenicillin-N synthase (PCBC, K04126)

History:
EC 1.21.3.1 created 2002

References:
Huffman GW et al. Substrate specificity of isopenicillin N synthase. J Med Chem 35:1897-914 (1992) PMID:1588566
Roach PL et al. Crystal structure of isopenicillin N synthase is the first from a new structural family of enzymes. Nature 375:700-4 (1995) PMID:7791906
